Pathway figure: Different Effects of Low Selenite and Selenium-Nanoparticle Supplementation on Adipose Tissue Function and Insulin Secretion in Adolescent Male Rats
Paper: Different Effects of Low Selenite and Selenium-Nanoparticle Supplementation on Adipose Tissue Function and Insulin Secretion in Adolescent Male Rats. María Luisa Ojeda, et al. Nutrients. 2022 Sep;14(17):3571. PMC9459699, F7
Candidate Homo sapiens genes, from OCR of the figure and alias matching: IRS1, GPX1, TNF, SELENOP, LRP2, LCN2

Caption: Possible mechanisms implicated in the antagonistic effects of low selenite and SeNP supplementation on WAT homeostasis during adolescence. Selenite supplementation favors adipocyte maturation and fat deposition in WAT by increasing insulin secretion and IRS-1 expression, enhancing the insulin signaling pathway and adipogenesis. It also reduces LCN2, a PPARγ inhibitor, and abrogates adipogenesis arrest. As a hypothesis, selenite could be previously transformed into SELENOP, which when arrives to LRP2 and activates PPARγ. By contrast, SeNP supplementation impairs insulin secretion, which cannot properly activate the insulin signaling pathway and adipogenesis, despite high amounts of IRS-1 being expressed and adiponectin being secreted. SeNPs also decreased FOXO3a expression, related to lipid accumulation and inflammation in adipocytes, by promoting autophagy.
